MNXR190597: Adenosyl cobinamide kinase

Reaction: adenosylcob(III)inamide + ATP = adenosylcob(III)inamide phosphate + H(+) + ADP
Mass and charge balanced.
EC numbers: 2.7.1.156 (adenosylcobinamide kinase)

The same reaction in each source database:
- BiGG ADOCBIK (Adenosyl cobinamide kinase): Adenosyl cobinamide phosphate + ADP C10H12N5O10P2 + H+ = Adenosyl cobinamide + ATP C10H12N5O13P3
- KEGG R05221: Adenosyl cobinamide + ATP <=> Adenosyl cobinamide phosphate + ADP
- MetaCyc COBINAMIDEKIN-RXN: adenosylcobinamide + ATP => H+ + adenosyl-cobinamide phosphate + ADP
- Rhea 15769: adenosylcob(III)inamide + ATP = adenosylcob(III)inamide phosphate + ADP + H(+)
- ModelSEED rxn03536 (R05221; Adenosyl cobinamide kinase): ATP + Adenosyl cobinamide = ADP + H+ + Adenosyl cobinamide phosphate
